Cytomegalovirus envelope glycoprotein L
KEGG ortholog K22778
Symbol: gL, UL115

[Pathways]
* Human cytomegalovirus infection (map05163)

[Functional classification]
* KEGG Orthology (KO) > Brite Hierarchies > Viral protein families > Viral proteins
* KEGG Orthology (KO) > Brite Hierarchies > Viral protein families > Viral fusion proteins
* Viral proteins > dsDNA viruses > Human cytomegalovirus (Human herpesvirus 5)
* Viral fusion proteins > Class III fusion proteins > Herpesviridae
* Virus entry [br03220.html] > Viral entry protein - human receptor protein interactions

[References]
* Vanarsdall AL et al. Human cytomegalovirus glycoprotein gO complexes with gH/gL, promoting interference with viral entry into human fibroblasts but not entry into epithelial cells. J Virol 85:11638-45 (2011) doi:10.1128/JVI.05659-11
